GluR2/GluR4 receptor signaling upon glutamate binding (Human)
Organism: Homo sapiens, Drosophila melanogaster
Type: Gene Ontology causal activity model

Activities in causal order:
1. glutamate receptor activity, enabled by GRM2 [direct assay: PMID 37286794]
   input: GRM4 [PMID 28829739]
   occurs in: plasma membrane [PMID 12011465]
   part of: G protein-coupled glutamate receptor signaling pathway [PMID 37286794]
   small-molecule activator (+): L-glutamate(1-) (located in extracellular region)
   directly positively regulates (+) step 2 (GRM4 glutamate receptor activity) [direct assay: PMID 37286794]
2. glutamate receptor activity, enabled by GRM4 [mutant phenotype: PMID 8738157]
   input: GNAI1 [PMID 37286794]
   occurs in: plasma membrane [PMID 15102938]
   part of: G protein-coupled glutamate receptor signaling pathway [PMID 37286794]
   directly positively regulates (+) step 3 (GNAI1 G protein activity) [mutant phenotype: PMID 8738157]
3. G protein activity, enabled by GNAI1 [direct assay: PMID 16204467]
   occurs in: cytoplasmic side of plasma membrane [PMID 17635935]
   part of: adenylate cyclase-inhibiting G protein-coupled receptor signaling pathway [PMID 34239069]
Other statements:
- extracellular region

Gene products: GNAI1, GRM2, GRM4